MNXR194927: reaction in the MetaNetX namespace

Reaction: EntB (MNXM1137280) + 2,3-dihydroxybenzoate (MNXM455) = 2,3-Dihydroxybenzoyl-EntB (MNXM1137282) + H2O (WATER)
Not balanced or not checked.
Compounds:
- EntB (MNXM1137280; sabiorkM:31608)
- 2,3-dihydroxybenzoate (MNXM455; chebi:36654), C7H5O4, charge -1, SMILES O=C([O-])C1=C(O)C(O)=CC=C1
- 2,3-Dihydroxybenzoyl-EntB (MNXM1137282; sabiorkM:31610)
- H2O (WATER; mnx:WATER), H2O, charge 0, SMILES [H]O[H]
EC numbers: 3.1.2

The same reaction in each source database:
- SABIO-RK 15489: H2O + 2,3-Dihydroxybenzoyl-EntB = 2,3-Dihydroxybenzoate + EntB
